Copper
Psammechinus miliaris, Comparative Toxicogenomics Database, MeSH D003300

Effects on cell and tissue processes:
- Copper results in decreased fertilization, in Ovum (PMID 19460461)
